Drug group: Carvedilol
KEGG drug group DG00321

[Class]
Cardiovascular agent
DG01466  Adrenergic receptor antagonist
DG03180  alpha1 and beta-Adrenergic receptor antagonist
DG03231  Antihypertensive
DG03180  alpha1 and beta-Adrenergic receptor antagonist
Metabolizing enzyme substrate
DG01892  CYP1A2 substrate
DG01642  CYP2C9 substrate
DG01644  CYP2D6 substrate
DG02855  CYP2E1 substrate
DG01633  CYP3A/CYP3A4 substrate
DG02913  CYP3A4 substrate
Transporter inhibitor
DG01622  ABCB1 inhibitor

[Members]
D00255  Carvedilol (JP19/USP/INN)  <JP/US>
D03415  Carvedilol phosphate (USAN); Carvedilol phosphate hydrate (JAN)  <US>

[Comment]
ATC code: C07AG02
